Receptor: Vldlr
Organism: Mus musculus
Protein name: Very low-density lipoprotein receptor

Ligands in cell-cell communication lists:
1. Reln (Reelin): listed by Baccin 2020, Cain 2020, CellChatDB v2, CellTalkDB, ConnectomeDB2025, LIANA mouse consensus, NicheNet v1, OmniPath ligrecextra, Skelly 2018; RELN signalling; ecm-receptor; stimulation; secreted ligand; curators' verdict: not expressed; PMID 14578885, 12670700, 10571240, 10571241, 12899622, 21844191, 16504486, 14724251, 28123028, 11278667
2. Apoe (Apolipoprotein E): listed by Baccin 2020, Cain 2020, CellTalkDB, ConnectomeDB2025, LIANA mouse consensus, NicheNet v1, OmniPath ligrecextra, Skelly 2018; stimulation; secreted ligand; curators' verdict: correct; PMID 12870663, 11421580, 12167620, 16504486, 11278667, 19116273
3. Tfpi (Tissue factor pathway inhibitor): listed by Baccin 2020, Cain 2020, ConnectomeDB2025, LIANA mouse consensus, NicheNet v1, OmniPath ligrecextra, Skelly 2018; inferred from the human pair; stimulation; secreted ligand; curators' verdict: correct; PMID 11278667
4. Lpl (Lipoprotein lipase): listed by Baccin 2020, Cain 2020, ConnectomeDB2025, LIANA mouse consensus, OmniPath ligrecextra, Skelly 2018; inferred from the human pair; ecm ligand; curators' verdict: correct; PMID 7592875
5. Pcsk9 (Proprotein convertase subtilisin/kexin type 9): listed by Baccin 2020, Cain 2020, CellTalkDB, LIANA mouse consensus, OmniPath ligrecextra, Skelly 2018; secreted ligand; curators' verdict: not expressed; PMID 29209441, 17452316
6. Lrpap1 (Alpha-2-macroglobulin receptor-associated protein): listed by Cain 2020, LIANA mouse consensus, NicheNet v1, OmniPath ligrecextra, Skelly 2018; predicted; inhibition; PMID 8083232, 10571241, 7592875, 20223215, 12899622, 33961781
7. Plau (Urokinase-type plasminogen activator): listed by Cain 2020, ConnectomeDB2025, LIANA mouse consensus, OmniPath ligrecextra, Skelly 2018; inferred from the human pair; PMID 7592875, 9405275
8. Apob (Apolipoprotein B-100): listed by LIANA mouse consensus, NicheNet v1, OmniPath ligrecextra; predicted; PMID 32196115
9. Apoc1 (Apolipoprotein C-I): listed by CellTalkDB, ConnectomeDB2025, OmniPath ligrecextra; inferred from the human pair; PMID 11353333, 10024503
10. Clu (Clusterin): listed by CellTalkDB, ConnectomeDB2025, Yuzwa 2016; inferred from the human pair; PMID 24381170
11. Apoc4 (Apolipoprotein C-IV): listed by LIANA mouse consensus, OmniPath ligrecextra; PMID 10996355
12. App (Amyloid-beta precursor protein): listed by CellTalkDB, LIANA mouse consensus; PMID 22429478
13. Serpine1 (Plasminogen activator inhibitor 1): listed by CellTalkDB, ConnectomeDB2025; inferred from the human pair; PMID 10504332, 7657671, 7592875
14. Thbs1 (Thrombospondin-1): listed by CellTalkDB, ConnectomeDB2025; inferred from the human pair; PMID 18032585, 18946489
15. Efnb3 (Ephrin-B3): listed by NicheNet v1; predicted